Pathway: L-tryptophan biosynthesis
Organism: Mycobacterium intracellulare

Class: Amino-acid biosynthesis

Sub-pathway: L-tryptophan from chorismate
Step 5 of 5: Tryptophan synthase alpha chain, gene trpA, UniProt O68906, EC 4.2.1.20
  (1S,2R)-1-C-(indol-3-yl)glycerol 3-phosphate + L-serine = D-glyceraldehyde 3-phosphate + L-tryptophan + H2O [RHEA:10532]
  Evidence for the pathway: by sequence model
Step 5 of 5: Tryptophan synthase beta chain, gene trpB, UniProt O68905, EC 4.2.1.20
  (1S,2R)-1-C-(indol-3-yl)glycerol 3-phosphate + L-serine = D-glyceraldehyde 3-phosphate + L-tryptophan + H2O [RHEA:10532]
  Cofactors: pyridoxal 5'-phosphate
  Function: The beta subunit is responsible for the synthesis of L-tryptophan from indole and L-serine.
